Protein_localization_to_peroxisome
Type: phenotype
Organism: Homo sapiens
Identifier: SIGNOR-PH86

Curated causal relations that act on it:
- PEX1 (Peroxisomal ATPase PEX1) up-regulates Protein_localization_to_peroxisome (phenotype) (indirect).
  Evidence (PMID 26476099; Homo sapiens): The Pex1 and Pex6 proteins are members of the AAA family of ATPases and are involved in peroxisome biogenesis.
- PEX6 (Peroxisomal ATPase PEX6) up-regulates Protein_localization_to_peroxisome (phenotype) (indirect).
  Evidence (PMID 26476099; Homo sapiens): The Pex1 and Pex6 proteins are members of the AAA family of ATPases and are involved in peroxisome biogenesis.